AB hydrolase
Organism: Homo sapiens
Source: UniProt family, family

Members (10):
- ABHD10, ABHD11, ABHD18, ABHD6, ABHD8, MEST, PPME1, SERHL, SERHL2, SPG21